L-Arginine + Glycine = L-Ornithine + Guanidino-acetic acid ( Arginine and Proline metabolism )
Source: INOH, through Pathway Commons. Organism: Homo sapiens.
Genes (1): GATM
Small molecules (4): L-arginine; L-ornithine; glycine; guanidinoacetic acid
These relations were computed from reaction records, so a cited paper may support only one of the underlying steps. Where INOH names a whole class, such as kinases, every member is listed, tested or not.

Network:
Each of glycine, guanidinoacetic acid is consumed under control of GATM [PMID 8547310].
Each of L-ornithine, L-arginine is consumed under control of GATM.
glycine is used to produce L-ornithine; guanidinoacetic acid [PMID 8547310].
L-ornithine is used to produce L-arginine, glycine.
guanidinoacetic acid is used to produce glycine [PMID 8547310]; L-arginine.
L-arginine is used to produce L-ornithine, guanidinoacetic acid.
GATM controls production of glycine [PMID 8547310]; L-arginine, L-ornithine; guanidinoacetic acid [PMID 8547310, 9148748, 9218780, 11555793].
glycine reacts with L-arginine.
L-ornithine reacts with guanidinoacetic acid.